Transcription factor: EZH2 (enhancer of zeste 2 polycomb repressive complex 2 subunit)
Organism: Homo sapiens
Source: CollecTRI
Content: signed transcription factor to target gene interactions collected from curated and text-mined resources

Activated targets (11):
- PCNA (proliferating cell nuclear antigen): TRRUST; PMID 21629038
- CCNE1 (cyclin E1): TRRUST; PMID 20132185
- IL4 (interleukin 4): CytReg; PMID 16009709, 21624129, 24108699
- KPNB1 (karyopherin subunit beta 1): TRRUST; PMID 24132643
- AXL (AXL receptor tyrosine kinase): TRRUST; PMID 23077658
- MMP2 (matrix metallopeptidase 2): TRRUST; PMID 21629038
- IFNG (interferon gamma): CytReg, ExTRI; PMID 17911618, 21624129, 21674483, 22563434
- RPLP0 (ribosomal protein lateral stalk subunit P0): TRRUST; PMID 17676662
- IL17F (interleukin 17F): CytReg; PMID 21674483
- IL24 (interleukin 24): CytReg; PMID 28109288
- CCND1 (cyclin D1): TRRUST; PMID 20132185, 21697275

Repressed targets (34):
- IL13 (interleukin 13): CytReg; PMID 16009709
- FOXP3 (forkhead box P3): ExTRI, IntAct, NTNU curated; PMID 22896699
- FBXO32 (F-box protein 32): ExTRI, NTNU curated, TRRUST; PMID 21546904, 24213577
- HOXA10 (homeobox A10): ExTRI, SIGNOR; PMID 20565746
- CDKN1A (cyclin dependent kinase inhibitor 1A): ExTRI, TRRUST; PMID 21546904, 21572997, 21629038, 22956625, 24074410
- MSMB (microseminoprotein beta): ExTRI, NTNU curated; PMID 17237810
- CDKN2B (cyclin dependent kinase inhibitor 2B): TRRUST; PMID 21697275
- MYC (MYC proto-oncogene, bHLH transcription factor): TRRUST; PMID 23079660
- FOXC1 (forkhead box C1): TRRUST; PMID 21465172
- TNF (tumor necrosis factor): CytReg; PMID 24567534
- GATA3 (GATA binding protein 3): ExTRI, NTNU curated; PMID 22986524
- TWIST1 (twist family bHLH transcription factor 1): SIGNOR, TRRUST; PMID 23836662
- SATB1 (SATB homeobox 1): ExTRI, TRRUST; PMID 21232178, 21703114
- SSTR1 (somatostatin receptor 1): ExTRI, SIGNOR, TRRUST; PMID 22144423
- HOXB13 (homeobox B13): ExTRI, SIGNOR, TRRUST; PMID 22808286
- PIP5K1C (phosphatidylinositol-4-phosphate 5-kinase type 1 gamma): ExTRI, TRRUST; PMID 21216957
- DACT3 (dishevelled binding antagonist of beta catenin 3): ExTRI, SIGNOR, TRRUST; PMID 22144423
- ADRB2 (adrenoceptor beta 2): ExTRI, TRRUST; PMID 17996646
- APC (APC regulator of Wnt signaling pathway): TRRUST; PMID 22907428
- HDAC1 (histone deacetylase 1): TRRUST; PMID 20132185
- PEBP1 (phosphatidylethanolamine binding protein 1): ExTRI, TRRUST; PMID 22505648, 24395801
- ADAMTS1 (ADAM metallopeptidase with thrombospondin type 1 motif 1): TRRUST; PMID 22514714
- IL9 (interleukin 9): CytReg; PMID 24108699
- HOXA9 (homeobox A9): SIGNOR; PMID 20565746
- ALDH1A1 (aldehyde dehydrogenase 1 family member A1): ExTRI, SIGNOR, TRRUST; PMID 22144423
- CDKN2A (cyclin dependent kinase inhibitor 2A): ExTRI, TRRUST; PMID 19954516, 21572997, 23289480, 23826727
- TP53 (tumor protein p53): ExTRI, TRRUST; PMID 20132185, 21546904, 24006445
- DAB2IP (DAB2 interacting protein): ExTRI, NTNU curated; PMID 15817459
- MST1 (macrophage stimulating 1): TRRUST; PMID 24499724
- SNAI2 (snail family transcriptional repressor 2): SIGNOR, TRRUST; PMID 23836662
- CDH1 (cadherin 1): ExTRI, Pavlidis2021, TRRUST; PMID 18377425, 21685935, 21770894, 22130667
- NFE2L2 (NFE2 like bZIP transcription factor 2): ExTRI, NTNU curated; PMID 24928441
- RUNX3 (RUNX family transcription factor 3): ExTRI, HTRI, NTNU curated, TRRUST; PMID 18430739, 20631058, 22222375
- CIITA (class II major histocompatibility complex transactivator): ExTRI, TRRUST; PMID 17911618, 21266852, 22563434

Targets with no sign in the literature, counted as activated by default (113):
- MEN1 (menin 1): ExTRI; PMID 19749796, 23349306
- HLA-DRA (major histocompatibility complex, class II, DR alpha): ExTRI; PMID 22563434
- IFNB1 (interferon beta 1): ExTRI; PMID 23918984
- CAMK4 (calcium/calmodulin dependent protein kinase IV): ExTRI; PMID 22563434
- CHD4 (chromodomain helicase DNA binding protein 4): ExTRI; PMID 23624931
- ITGA2 (integrin subunit alpha 2): ExTRI; PMID 23116973
- WNT2 (Wnt family member 2): ExTRI; PMID 20368440, 21512140
- PAX8 (paired box 8): TRRUST; PMID 21289264
- SUV39H1 (SUV39H1 histone lysine methyltransferase): ExTRI; PMID 17584191, 18980680
- CDKN1B (cyclin dependent kinase inhibitor 1B): ExTRI; PMID 18980972, 21765901
- VDR (vitamin D receptor): ExTRI, TRRUST; PMID 23424038
- KRT27 (keratin 27): ExTRI; PMID 18704159, 19053175, 19502792, 20368440, 20634887, 21512140, 22072987, 22179855, 22312437, 22821416, 23424038, 23788032 and 7 more
- IL6 (interleukin 6): ExTRI; PMID 16007202, 19687301
- NME1 (NME/NM23 nucleoside diphosphate kinase 1): IntAct; PMID 27728805
- SLC3A2 (solute carrier family 3 member 2): ExTRI; PMID 24137001
- HLA-E (major histocompatibility complex, class I, E): ExTRI; PMID 22563434
- MRPL41 (mitochondrial ribosomal protein L41): ExTRI; PMID 24006445
- MYH14 (myosin heavy chain 14): ExTRI, NTNU curated; PMID 24137001
- NOTCH1 (notch receptor 1): ExTRI; PMID 24516139
- RAP1GAP (RAP1 GTPase activating protein): ExTRI; PMID 21532618
- KAT2A (lysine acetyltransferase 2A): ExTRI; PMID 24002655
- CARM1 (coactivator associated arginine methyltransferase 1): ExTRI; PMID 23343772
- KRT9 (keratin 9): ExTRI; PMID 23933322, 24652950
- STAG3 (STAG3 cohesin complex component): ExTRI; PMID 23880518
- CCNE2 (cyclin E2): ExTRI; PMID 23739676
- GPR26 (G protein-coupled receptor 26): IntAct; PMID 25417162
- SI (sucrase-isomaltase): ExTRI; PMID 16936726
- MAPK1 (mitogen-activated protein kinase 1): ExTRI; PMID 23116973
- hsa-miR-214-3p: ExTRI; PMID 21828058
- PAX3 (paired box 3): ExTRI; PMID 24213577
- SETDB1 (SET domain bifurcated histone lysine methyltransferase 1): ExTRI, NTNU curated; PMID 23933322
- H2BC11 (H2B clustered histone 11): ExTRI; PMID 24339737
- ME3 (malic enzyme 3): ExTRI; PMID 18704159, 19053175, 20368440, 20634887, 21512140, 22072987, 22179855, 22312437, 23424038, 23788032, 23932971, 24018208 and 4 more
- P2RY4 (pyrimidinergic receptor P2Y4): ExTRI; PMID 21399658
- RPS28 (ribosomal protein S28): ExTRI; PMID 23932971
- HOXA7 (homeobox A7): HTRI; PMID 18460542
- KITLG (KIT ligand): ExTRI; PMID 24116170
- HOXD1 (homeobox D1): IntAct; PMID 25417162
- DLG4 (discs large MAGUK scaffold protein 4): ExTRI; PMID 23932971
- MAPK8 (mitogen-activated protein kinase 8): ExTRI; PMID 23255093
- KIFBP (kinesin family binding protein): ExTRI; PMID 24055345
- TBX21 (T-box transcription factor 21): ExTRI; PMID 24760151
- HOXC13 (homeobox C13): IntAct; PMID 25417162
- AKT1 (AKT serine/threonine kinase 1): ExTRI; PMID 23116973
- KDM6B (lysine demethylase 6B): ExTRI; PMID 22014533, 23179372, 23932971
- RBL2 (RB transcriptional corepressor like 2): ExTRI; PMID 15077161
- ONECUT1 (one cut homeobox 1): IntAct; PMID 25417162
- MARK1 (microtubule affinity regulating kinase 1): ExTRI; PMID 23932971
- CCNA2 (cyclin A2): ExTRI; PMID 15077161
- HOXC12 (homeobox C12): IntAct; PMID 25417162
- IGFBP1 (insulin like growth factor binding protein 1): TRRUST; PMID 21903722
- SOX17 (SRY-box transcription factor 17): IntAct; PMID 27728805
- TBXA2R (thromboxane A2 receptor): ExTRI; PMID 23343772
- MYH7 (myosin heavy chain 7): ExTRI; PMID 23046516
- CDKN1C (cyclin dependent kinase inhibitor 1C): ExTRI; PMID 19340297, 22821416
- HOXD9 (homeobox D9): IntAct; PMID 25417162
- RASSF1 (Ras association domain family member 1): ExTRI; PMID 16936726
- LMX1A (LIM homeobox transcription factor 1 alpha): ExTRI; PMID 24018208
- EVX2 (even-skipped homeobox 2): IntAct; PMID 25417162
- VCL (vinculin): ExTRI; PMID 22531786
- EZH2 (enhancer of zeste 2 polycomb repressive complex 2 subunit): ExTRI; PMID 15208672, 18421308, 19289832, 20478051, 21216957, 21439249, 21941025, 23360797, 24553933, 24737471
- KLF2 (KLF transcription factor 2): ExTRI; PMID 23723375
- MLLT1 (MLLT1 super elongation complex subunit): ExTRI; PMID 23349306
- GAP43 (growth associated protein 43): ExTRI; PMID 19289832
- HOXD10 (homeobox D10): IntAct; PMID 25417162
- SFRP1 (secreted frizzled related protein 1): ExTRI, TRRUST; PMID 21515604
- MYOG (myogenin): ExTRI; PMID 22426358
- POLR3D (RNA polymerase III subunit D): TRRUST; PMID 18852463
- EPHB2 (EPH receptor B2): ExTRI; PMID 19289832
- IGF1 (insulin like growth factor 1): ExTRI; PMID 22426358
- BMI1 (BMI1 proto-oncogene, polycomb ring finger): ExTRI; PMID 19351856, 21465172
- TNFSF10 (TNF superfamily member 10): ExTRI; PMID 20838376
- HOXD13 (homeobox D13): IntAct; PMID 25417162
- RNF19B (ring finger protein 19B): IntAct; PMID 25417162
- NGFR (nerve growth factor receptor): ExTRI; PMID 19289832
- ZNF423 (zinc finger protein 423): ExTRI; PMID 23884886
- ASCL1 (achaete-scute family bHLH transcription factor 1): ExTRI; PMID 16371653
- PARP12 (poly(ADP-ribose) polymerase family member 12): IntAct; PMID 25417162
- SAFB (scaffold attachment factor B): ExTRI; PMID 23893242
- GHRHR (growth hormone releasing hormone receptor): ExTRI; PMID 23918806
- FGFR1 (fibroblast growth factor receptor 1): ExTRI; PMID 18704159, 19053175, 19502792, 20634887, 21512140, 22072987, 22179855, 22312437, 23424038, 23918806, 23932971, 23933322 and 5 more
- HOXD3 (homeobox D3): IntAct; PMID 25417162
- BACH1 (BTB domain and CNC homolog 1): ExTRI, NTNU curated; PMID 24395801
- EMP1 (epithelial membrane protein 1): ExTRI; PMID 19289832
- PTGS2 (prostaglandin-endoperoxide synthase 2): ExTRI, NTNU curated; PMID 24652950
- SLIT2 (slit guidance ligand 2): ExTRI; PMID 20622896
- VIM (vimentin): ExTRI; PMID 21770894
- GFAP (glial fibrillary acidic protein): ExTRI; PMID 19289832
- PC (pyruvate carboxylase): ExTRI; PMID 21465172, 23624931
- CD4 (CD4 molecule): ExTRI; PMID 24760151
- ATOH1 (atonal bHLH transcription factor 1): ExTRI, NTNU curated; PMID 22315224
- ASXL3 (ASXL transcriptional regulator 3): ExTRI; PMID 18687996, 19934320, 24132643, 24771265
- RRP8 (ribosomal RNA processing 8): ExTRI; PMID 19502792, 21546904, 22563434, 24737471
- PRL (prolactin): TRRUST; PMID 21903722
- SPOCK2 (SPARC (osteonectin), cwcv and kazal like domains proteoglycan 2): IntAct; PMID 25417162
- GSTP1 (glutathione S-transferase pi 1): ExTRI; PMID 21216957
- CBX2 (chromobox 2): ExTRI; PMID 21546904
- BCL2 (BCL2 apoptosis regulator): ExTRI; PMID 21841772
- TMEM200A (transmembrane protein 200A): IntAct; PMID 25417162
- CPEB1 (cytoplasmic polyadenylation element binding protein 1): ExTRI, NTNU curated, TRRUST; PMID 23788032
- THOP1 (thimet oligopeptidase 1): ExTRI; PMID 23918806
- DKK1 (dickkopf Wnt signaling pathway inhibitor 1): ExTRI; PMID 19351856
- CHEK1 (checkpoint kinase 1): ExTRI; PMID 21546904
- HNMT (histamine N-methyltransferase): ExTRI; PMID 23933322
- HOXC9 (homeobox C9): IntAct; PMID 25417162
- PTEN (phosphatase and tensin homolog): ExTRI, TRRUST; PMID 22956625, 24719098
- SMC1A (structural maintenance of chromosomes 1A): ExTRI; PMID 23880518
- BRCA1 (BRCA1 DNA repair associated): ExTRI, TRRUST; PMID 21406404, 23624935
- IL17A (interleukin 17A): CytReg; PMID 21674483
- AR (androgen receptor): ExTRI; PMID 22179855
- NEUROG1 (neurogenin 1): ExTRI, NTNU curated; PMID 20078939
- BCL2L11 (BCL2 like 11): ExTRI; PMID 23394612
- CDK4 (cyclin dependent kinase 4): ExTRI; PMID 23404119
